Reaction: H(+) (MNXM1) + phenylacetonitrile (MNXM2709) + 2 H2O (WATER) = NH4(+) (MNXM729302) + phenyl acetate (MNXM737266)
Mass and charge balanced.
Compounds:
- H(+) (MNXM1; mnx:PROTON), H, charge 1, SMILES [H+]
- phenylacetonitrile (MNXM2709; chebi:25979), C8H7N, charge 0, SMILES N#CCC1=CC=CC=C1
- H2O (WATER; mnx:WATER), H2O, charge 0, SMILES [H]O[H]
- NH4(+) (MNXM729302; chebi:28938), H4N, charge 1, SMILES [H][N+]([H])([H])[H]
- phenyl acetate (MNXM737266; chebi:8082), C8H8O2, charge 0, SMILES CC(=O)OC1=CC=CC=C1

The same reaction in each source database:
- ModelSEED: 2 H2O + H+ + Benzyl cyanide = NH3 + PACT

Names: phenylacetonitrile aminohydrolase; NIT2 (NITRILASE 2); R07855; R_R07855_c; nitrilase
EC numbers: 3.5.5.1 (nitrilase)
Source identifiers: ModelSEED rxn07645, ModelSEED rxn31354
MetaNetX MNXR150090
